ZDB-PUB-170407-2 - zbtb11 and neutrophil development
Organism: Danio rerio
Type: Gene Ontology causal activity model

Activities in causal order:
1. activity of spi1b [PMID 28382966]
   is causally upstream of or within step 3 (zbtb11 activity) [PMID 28382966]; step 2 (positive regulation of gene expression) [PMID 28382966]

2. positive regulation of gene expression
   input: zbtb11 [PMID 28382966]

3. activity of zbtb11 [PMID 28382966]
   is causally upstream of or within neutrophil differentiation [PMID 28382966]

Gene products: spi1b, zbtb11